Hypothetical model for shifting B2-AR signaling from the canonical pathway towards the non-canonical pathway in immune cells is illustrated
Molecular Mechanisms Underlying β-Adrenergic Receptor-Mediated Cross-Talk between Sympathetic Neurons and Immune Cells. Dianne Lorton, et al. Int J Mol Sci. 2015 Mar;16(3):5635-5665. PMC4394497, F7

The hypothetical model for shifting β2-AR signaling from the canonical pathway towards the non-canonical pathway in immune cells is illustrated. We propose that signal transduction switching towards β-arrestin-mediated signaling occurs under conditions of unchecked immune cell activation or chronic or severe stress, both of which increase the firing rates of sympathetic nerves (red lightning bolts) and elevates local NE concentrations. These conditions favor the phosphorylation of the receptor by GRK 5/6 rather than GRK 2, thus promoting β-arrestin-2-mediated signaling via the MAPK, ERK1/2.

Automatic matches of the figure's words to Homo sapiens gene names (unchecked): ADCY9, PRKAR1A, ADCY5, ADCY7, ADCY3, MAPK14, ADCY6, MAPK11, PRKACA, MAPK1, ADCY8, MAPK12, ADCY2, ARRB2, MAPK9, ADCY1, PRKAR2B, GRK6, MAPK3, MAPK8, ADCY10, GNAS, GRK5, ADCY4, MAPK13, PRKAR1B, PRKAR2A, GNAL, PRKACB, MAPK10, PRKACG
